Reaction: D-maltose (MNXM1106000) + alpha,alpha-trehalose (MNXM1364185) = Maltosyltrehalose (MNXM148336) + H2O (WATER)
Not balanced or not checked.
Compounds:
- D-maltose (MNXM1106000; chebi:17306), C12H22O11, charge 0, SMILES OC[C@H]1O[C@H](O[C@H]2[C@H](O)[C@@H](O)C(O)O[C@@H]2CO)[C@H](O)[C@@H](O)[C@@H]1O
- alpha,alpha-trehalose (MNXM1364185; chebi:16551), C12H22O11, charge 0, SMILES OC[C@H]1O[C@H](O[C@H]2O[C@H](CO)[C@@H](O)[C@H](O)[C@H]2O)[C@H](O)[C@@H](O)[C@@H]1O
- Maltosyltrehalose (MNXM148336; biggM:malttre)
- H2O (WATER; mnx:WATER), H2O, charge 0, SMILES [H]O[H]

The same reaction in each source database:
- BiGG: Maltose C12H22O11 + Trehalose = H2O H2O + Maltosyltrehalose

Names: Maltooligosyltrehalose trehalohydrolase (maltosyltrehalose)

Source identifiers: BiGG MOTH1
MetaNetX MNXR101706
